RHEA:83047: (15Z)-tetracosenoyl-CoA + O2 = (2E,15Z)-tetracosadienoyl-CoA + H2O2

Left side:
- (15Z)-tetracosenoyl-CoA [(15Z)-tetracosenoyl-CoA(4−)]: CHEBI:74128; formula C45H76N7O17P3S, charge -4; SMILES CCCCCCCC/C=C\CCCCCCCCCCCCCC(=O)SCCNC(=O)CCNC(=O)[C@H](O)C(C)(C)COP(=O)([O-])OP(=O)([O-])OC[C@H]1O[C@@H](n2cnc3c(N)ncnc32)[C@H](O)[C@@H]1OP(=O)([O-])[O-]
- O2 [dioxygen]: CHEBI:15379; formula O2, charge 0; SMILES O=O
Right side:
- (2E,15Z)-tetracosadienoyl-CoA [(2E,15Z)-tetracosadienoyl-CoA(4−)]: CHEBI:76393; formula C45H74N7O17P3S, charge -4; SMILES CCCCCCCC/C=C\CCCCCCCCCCC/C=C/C(=O)SCCNC(=O)CCNC(=O)[C@H](O)C(C)(C)COP(=O)([O-])OP(=O)([O-])OC[C@H]1O[C@@H](n2cnc3c(N)ncnc32)[C@H](O)[C@@H]1OP(=O)([O-])[O-]
- H2O2 [hydrogen peroxide]: CHEBI:16240; formula H2O2, charge 0; SMILES OO
Reaction SMILES (left to right): CCCCCCCC/C=C\CCCCCCCCCCCCCC(=O)SCCNC(=O)CCNC(=O)[C@H](O)C(C)(C)COP(=O)([O-])OP(=O)([O-])OC[C@H]1O[C@@H](N2C=NC3=C2N=CN=C3N)[C@H](O)[C@@H]1OP(=O)([O-])[O-].O=O>>CCCCCCCC/C=C\CCCCCCCCCCC/C=C/C(=O)SCCNC(=O)CCNC(=O)[C@H](O)C(C)(C)COP(=O)([O-])OP(=O)([O-])OC[C@H]1O[C@@H](N2C=NC3=C2N=CN=C3N)[C@H](O)[C@@H]1OP(=O)([O-])[O-].[H]OO[H]
Status: preliminary, chemically balanced.
Gene Ontology function: GO:0044535 very-long-chain fatty acyl-CoA oxidase activity
Comment: Inferred from experimental evidence in parent RHEA:78847.
Specific form of: a very-long-chain 2,3-saturated fatty acyl-CoA + O2 = a very-long-chain (2E)-enoyl-CoA + H2O2 (RHEA:78847)

Enzymes curated in Swiss-Prot (7 proteins, 7 organisms):
- Bos taurus (Bovine): ACOX1, Peroxisomal acyl-coenzyme A oxidase 1 (Q3SZP5; physiological direction left-to-right; by similarity)
- Cavia porcellus (Guinea pig): ACOX1, Peroxisomal acyl-coenzyme A oxidase 1 (Q9Z1N0; physiological direction left-to-right; by similarity)
- Homo sapiens (Human): ACOX1, Peroxisomal acyl-coenzyme A oxidase 1 (Q15067; physiological direction left-to-right; curator inference; PMID:11734571, PMID:17458872, PMID:33234382)
- Mus musculus (Mouse): Acox1, Peroxisomal acyl-coenzyme A oxidase 1 (Q9R0H0; physiological direction left-to-right; by similarity)
- Phascolarctos cinereus (Koala): ACOX1, Peroxisomal acyl-coenzyme A oxidase 1 (Q8HYL8; physiological direction left-to-right; by similarity)
- Pongo abelii (Sumatran orangutan) (Pongo pygmaeus abelii): ACOX1, Peroxisomal acyl-coenzyme A oxidase 1 (Q5RC19; physiological direction left-to-right; by similarity)
- Rattus norvegicus (Rat): Acox1, Peroxisomal acyl-coenzyme A oxidase 1 (P07872; physiological direction left-to-right; by similarity)

Literature: PMID:35951481
